Curated lipid reactions of one Homo sapiens enzyme (SwissLipids):

1. 2 H(+) + 2 [Fe(II)-cytochrome b5] + (8Z,11Z,14Z,17Z)-eicosatetraenoyl-CoA + O2 => 2 H2O + 2 [Fe(III)-cytochrome b5] + (5Z,8Z,11Z,14Z,17Z)-eicosapentaenoyl-CoA (RHEA:46421)
2. 2 H(+) + O2 + (8Z,11Z,14Z)-eicosatrienoyl-CoA + 2 [Fe(II)-cytochrome b5] => (5Z,8Z,11Z,14Z)-eicosatetraenoyl-CoA + 2 H2O + 2 [Fe(III)-cytochrome b5] (RHEA:46425)

Name of this entry: FADS1 (Acyl-CoA (8-3)-desaturase, O60427), Homo sapiens.